# hsa-miR-149-3p

Organism: Mus musculus
Source: miRTarBase
Content: experimentally tested microRNA to target interactions; genes are those of the organism named

Weak evidence from HITS-CLIP聽, PMID 24038734 (1):
Itga11
